RHEA:89015: (E)-tridecyltyrazolone = (Z)-tridecyltyrazolone

Left side:
- (E)-tridecyltyrazolone: CHEBI:747674; formula C24H35NO3, charge 0
Right side:
- (Z)-tridecyltyrazolone: CHEBI:747675; formula C24H35NO3, charge 0
Status: approved, chemically balanced.
Comment: This reaction can occur spontaneously.
Specific form of: an (E)-alkyltyrazolone = an (Z)-alkyltyrazolone (RHEA:88375)

Literature: PMID:37328106, PMID:34099916
